Pathway: IMP biosynthesis via de novo pathway
Organism: Sulfolobus acidocaldarius (strain ATCC 33909 / DSM 639 / JCM 8929 / NBRC 15157 / NCIMB 11770)

Class: Purine metabolism

Sub-pathway: 5-amino-1-(5-phospho-D-ribosyl)imidazole-4-carboxamide from 5-amino-1-(5-phospho-D-ribosyl)imidazole-4-carboxylate
Step 1 of 2: Phosphoribosylaminoimidazole-succinocarboxamide synthase, gene purC (Saci_1607), UniProt Q4J8G0, EC 6.3.2.6
  5-amino-1-(5-phospho-D-ribosyl)imidazole-4-carboxylate + L-aspartate + ATP = (2S)-2-[5-amino-1-(5-phospho-beta-D-ribosyl)imidazole-4-carboxamido]succinate + ADP + phosphate + 2 H(+) [RHEA:22628]
  Evidence for the pathway: by sequence model

Sub-pathway: 5-formamido-1-(5-phospho-D-ribosyl)imidazole-4-carboxamide from 5-amino-1-(5-phospho-D-ribosyl)imidazole-4-carboxamide (formate route)
Step 1 of 1: 5-formaminoimidazole-4-carboxamide-1-(beta)-D-ribofuranosyl 5'-monophosphate synthetase, gene purP (Saci_0707), UniProt Q4JAU3, EC 6.3.4.23
  5-amino-1-(5-phospho-beta-D-ribosyl)imidazole-4-carboxamide + formate + ATP = 5-formamido-1-(5-phospho-D-ribosyl)imidazole-4-carboxamide + ADP + phosphate [RHEA:24836]
  Cofactors: Mg(2+), Mn(2+)
  Evidence for the pathway: by sequence model

Sub-pathway: N(2)-formyl-N(1)-(5-phospho-D-ribosyl)glycinamide from N(1)-(5-phospho-D-ribosyl)glycinamide (formate route)
Step 1 of 1: Formate-dependent phosphoribosylglycinamide formyltransferase, gene purT (Saci_0214), UniProt Q4JC46, EC 6.3.1.21
  N(1)-(5-phospho-beta-D-ribosyl)glycinamide + formate + ATP => N(2)-formyl-N(1)-(5-phospho-beta-D-ribosyl)glycinamide + ADP + phosphate + H(+) [RHEA:24829]
  Function: Involved in the de novo purine biosynthesis. Catalyzes the transfer of formate to 5-phospho-ribosyl-glycinamide (GAR), producing 5-phospho-ribosyl-N-formylglycinamide (FGAR). Formate is provided by PurU via hydrolysis of 10-formyl-tetrahydrofolate.
  Evidence for the pathway: by sequence model

Sub-pathway: 5-amino-1-(5-phospho-D-ribosyl)imidazole from N(2)-formyl-N(1)-(5-phospho-D-ribosyl)glycinamide
Step 1 of 2: Phosphoribosylformylglycinamidine synthase subunit PurL, gene purL (Saci_1610), UniProt Q4J8F8, EC 6.3.5.3
  N(2)-formyl-N(1)-(5-phospho-beta-D-ribosyl)glycinamide + L-glutamine + ATP + H2O = 2-formamido-N(1)-(5-O-phospho-beta-D-ribosyl)acetamidine + L-glutamate + ADP + phosphate + H(+) [RHEA:17129]
  Location: Cytoplasm
  Function: Part of the phosphoribosylformylglycinamidine synthase complex involved in the purines biosynthetic pathway. Catalyzes the ATP-dependent conversion of formylglycinamide ribonucleotide (FGAR) and glutamine to yield formylglycinamidine ribonucleotide (FGAM) and glutamate. The FGAM synthase complex is composed of three subunits. PurQ produces an ammonia molecule by converting glutamine to glutamate. PurL transfers the ammonia molecule to FGAR to form FGAM in an ATP-dependent manner. PurS interacts with PurQ and PurL and is thought to assist in the transfer of the ammonia molecule from PurQ to PurL.
  Evidence for the pathway: by sequence model
